Caption: Partial glycerophospholipid metabolic pathway map; red dots represent a relative increase in the content of metabolites, while blue dots represent a relative decrease in the content of metabolites; the upper arrow represents the increase of the metabolite, the lower arrow represents the decrease of the metabolite, and the flat arrow represents no significant change.
Paper: Untargeted Metabolomics and Physicochemical Analysis Revealed the Quality Formation Mechanism in Fermented Milk Inoculated with Lactobacillus brevis and Kluyveromyces marxianus Isolated from Traditional Fermented Milk. Xiao-Lin Ao, et al. Foods. 2023 Oct;12(19). PMC10572762, F5
Pathway figure: Untargeted Metabolomics and Physicochemical Analysis Revealed the Quality Formation Mechanism in Fermented Milk Inoculated with Lactobacillus brevis and Kluyveromyces marxianus Isolated from Traditional Fermented Milk
